bsx (ZFIN:ZDB-GENE-040628-4)
Organism: Danio rerio
Type: Gene Ontology causal activity model

Annotated activities:
- bsx acts causally upstream of or within pineal gland development [PMID 31602413]